Pathway: pyridoxal 5'-phosphate salvage
Organism: Shewanella baltica (strain OS155 / ATCC BAA-1091)

Class: Cofactor metabolism

Sub-pathway: pyridoxal 5'-phosphate from pyridoxamine 5'-phosphate
Step 1 of 1: Pyridoxine/pyridoxamine 5'-phosphate oxidase, gene pdxH (Sbal_1770), UniProt A3D3G4, EC 1.4.3.5
  pyridoxamine 5'-phosphate + O2 + H2O = pyridoxal 5'-phosphate + H2O2 + NH4(+) [RHEA:15817]
  pyridoxine 5'-phosphate + O2 = pyridoxal 5'-phosphate + H2O2 [RHEA:15149]
  Cofactors: FMN
  Evidence for the pathway: by sequence model

Sub-pathway: pyridoxal 5'-phosphate from pyridoxine 5'-phosphate
Step 1 of 1: Pyridoxine/pyridoxamine 5'-phosphate oxidase, gene pdxH (Sbal_1770), UniProt A3D3G4, EC 1.4.3.5
  pyridoxamine 5'-phosphate + O2 + H2O = pyridoxal 5'-phosphate + H2O2 + NH4(+) [RHEA:15817]
  pyridoxine 5'-phosphate + O2 = pyridoxal 5'-phosphate + H2O2 [RHEA:15149]
  Cofactors: FMN
  Evidence for the pathway: by sequence model
